Organism: Vesicomyosocius okutanii subsp. Calyptogena okutanii (strain HA)

Sub-pathway: D-glyceraldehyde 3-phosphate from glycerone phosphate
Step 1 of 1: Triosephosphate isomerase, gene tpiA (COSY_0977), UniProt A5CVF7, EC 5.3.1.1
  D-glyceraldehyde 3-phosphate = dihydroxyacetone phosphate [RHEA:18585]
  Location: Cytoplasm
  Evidence for the pathway: by sequence model

Sub-pathway: pyruvate from D-glyceraldehyde 3-phosphate
Step 2 of 5: Phosphoglycerate kinase, gene pgk (COSY_0072), UniProt A5CXU9, EC 2.7.2.3
  (2R)-3-phosphoglycerate + ATP = (2R)-3-phospho-glyceroyl phosphate + ADP [RHEA:14801]
  Location: Cytoplasm
  Evidence for the pathway: by sequence model
Step 3 of 5: 2,3-bisphosphoglycerate-independent phosphoglycerate mutase, gene gpmI (COSY_0969), UniProt A5CVF0, EC 5.4.2.12
  (2R)-2-phosphoglycerate = (2R)-3-phosphoglycerate [RHEA:15901]
  Cofactors: Mn(2+)
  Evidence for the pathway: by sequence model
Step 4 of 5: Enolase, gene eno (COSY_0332), UniProt A5CX71, EC 4.2.1.11
  (2R)-2-phosphoglycerate = phosphoenolpyruvate + H2O [RHEA:10164]
  Cofactors: Mg(2+)
  Location: Cytoplasm. Secreted. Cell surface
  Evidence for the pathway: by sequence model

Pathway: glycolysis (carbohydrate degradation) in Vesicomyosocius okutanii subsp. Calyptogena okutanii (strain HA).
